An enzyme

Reaction:
  triacetate lactone + H2O = triacetate

Reactions in KEGG:
  Triacetate lactone + H2O <=> Triacetate (R03702)

Substrates:
  triacetate lactone; H2O

Products:
  triacetate

The enzyme described above: triacetate-lactonase
EC 3.1.1.38
Class: Hydrolases > Acting on ester bonds > Carboxylic-ester hydrolases
Systematic name: triacetolactone lactonohydrolase
Also called: triacetic lactone hydrolase; triacetic acid lactone hydrolase; TAL hydrolase; triacetate lactone hydrolase

History:
  EC 3.1.1.38 created 1972

References:
  Kato S et al. [Degradation of dehydroacetic acid by microorganisms. III. Properties of triacetic acid lactone hydrolase.]. Nippon Nogei Kagaku Kaishi 42:596-600 (1968)
